trans, trans-farnesyl diphosphate biosynthesis
Organism: Saccharomyces cerevisiae S288C
Type: Gene Ontology causal activity model
Gene products: ERG20, IDI1

Activities in causal order:
1. isopentenyl-diphosphate delta-isomerase activity, enabled by IDI1 [automatically integrated combinatorial: GO_REF:0000123]
   isopentenyl diphosphate(3-) => prenyl diphosphate(3-) [GO_REF:0000123]
   occurs in: cytosol [GO_REF:0000123]
   part of: trans, trans-farnesyl diphosphate biosynthetic process [GO_REF:0000123]
   provides input for step 2 (ERG20 dimethylallyltranstransferase activity) [automatically integrated combinatorial: GO_REF:0000123]
2. dimethylallyltranstransferase activity, enabled by ERG20 [automatically integrated combinatorial: GO_REF:0000123]
   isopentenyl diphosphate(3-) + prenyl diphosphate(3-) => diphosphoric acid + geranyl diphosphate(3-) [GO_REF:0000123]
   occurs in: cytosol [GO_REF:0000123]
   part of: trans, trans-farnesyl diphosphate biosynthetic process [GO_REF:0000123]
   provides input for step 3 (ERG20 (2E,6E)-farnesyl diphosphate synthase activity) [automatically integrated combinatorial: GO_REF:0000123]
3. (2E,6E)-farnesyl diphosphate synthase activity, enabled by ERG20 [automatically integrated combinatorial: GO_REF:0000123]
   isopentenyl diphosphate(3-) + geranyl diphosphate(3-) => 2-trans,6-trans-farnesyl diphosphate(3-) + diphosphoric acid [GO_REF:0000123]
   occurs in: cytosol [GO_REF:0000123]
   part of: trans, trans-farnesyl diphosphate biosynthetic process [GO_REF:0000123]